IL-13 signaling pathway(JAK1 TYK2 STAT6) ( IL-13 signaling(JAK1 TYK2 STAT6) )

Organism: Homo sapiens
Source: INOH (Pathway Commons 12) IEV_0003609

Evidence (PubMed): 12704343, 18502398

Steps, following the curated links (steps without a link are placed after those that make their inputs):

Step 1. Binding
IL-4R alpha [plasma membrane (integral to plasma membrane)] + IL-13RA-1 [plasma membrane (integral to plasma membrane)] + IL-13 [extracellular] → IL-13:JAK1:IL-13RA-1:IL-4R alpha:TYK2 [plasma membrane]
Where:
  IL-4R alpha: any of IL4R
  IL-13RA-1: any of IL13RA1
  IL-13: any of IL13
  IL-13:JAK1:IL-13RA-1:IL-4R alpha:TYK2 = complex of JAK1:IL-13RA-1:IL-4R alpha:TYK2 {form 2}, IL-13
  JAK1:IL-13RA-1:IL-4R alpha:TYK2 {form 2} = complex of IL-13RA-1:IL-4R alpha {form 2}, JAK1, TYK2
  IL-13RA-1:IL-4R alpha {form 2} = complex of IL-4R alpha, IL-13RA-1
  JAK1: any of JAK1
  TYK2: any of TYK2
Evidence (PubMed): 10652462, 12704343, 16540365, 18502398
Leads to: step 3

Step 2. Binding
IL-4R alpha [plasma membrane (integral to plasma membrane)] + IL-4 [extracellular] + IL-13RA-1 [plasma membrane (integral to plasma membrane)] → IL-4:JAK1:IL-13RA-1:IL-4R alpha:TYK2 [plasma membrane]
Where:
  IL-4: any of IL4
  IL-4:JAK1:IL-13RA-1:IL-4R alpha:TYK2 = complex of IL-4, JAK1:IL-13RA-1:IL-4R alpha:TYK2 {form 2}
Evidence (PubMed): 10652462, 12704343, 15464449, 18502398
Leads to: step 3

Step 3. Autophosphorylation
JAK1 + TYK2 → TYK2_p {phosphorylated} + JAK1_p {phosphorylated}
Location: plasma membrane (extrinsic to internal side of plasma membrane)
Where:
  TYK2_p: any of TYK2
  JAK1_p: any of JAK1
Evidence (PubMed): 18502398, 12704343
Leads to: step 4

Step 4. Phosphorylation
IL-4R alpha → IL-4R alpha_p {phosphorylated at 713, phosphorylated at 631, phosphorylated at 603, phosphorylated at 575, phosphorylated at 497}
Location: plasma membrane (integral to plasma membrane)
Catalyst: TYK2_p {phosphorylated} [plasma membrane (extrinsic to internal side of plasma membrane)] | JAK1_p {phosphorylated} [plasma membrane (extrinsic to internal side of plasma membrane)]
Where:
  IL-4R alpha_p: any of IL4R
Evidence (PubMed): 12704343, 16540365, 18502398
Leads to: step 12, step 11, step 5

Step 5. Binding
STAT6 [cytosol] + IL-4R alpha_p {phosphorylated at 713, phosphorylated at 631, phosphorylated at 603, phosphorylated at 575, phosphorylated at 497} [plasma membrane (integral to plasma membrane)] → JAK1:IL-13RA-1:IL-4R alpha:TYK2:STAT6 {form 2} [plasma membrane]
Where:
  JAK1:IL-13RA-1:IL-4R alpha:TYK2:STAT6 {form 2} = complex of STAT6, TYK2_p {phosphorylated}, IL-13RA-1:IL-4R alpha {form 1}, JAK1_p {phosphorylated}
  IL-13RA-1:IL-4R alpha {form 1} = complex of IL-4R alpha_p {phosphorylated at 713, phosphorylated at 631, phosphorylated at 603, phosphorylated at 575, phosphorylated at 497}, IL-13RA-1
Evidence (PubMed): 10652462, 12704343, 16540365, 18502398
Leads to: step 6

Step 6. Phosphorylation
STAT6 → STAT6_p {phosphorylated at 641}
Location: plasma membrane (extrinsic to internal side of plasma membrane)
Catalyst: JAK1_p {phosphorylated} | TYK2_p {phosphorylated}
Evidence (PubMed): 12704343, 16540365, 18502398
Leads to: step 7

Step 7. Dissociation
JAK1:IL-13RA-1:IL-4R alpha:TYK2:STAT6 {form 1} [plasma membrane] → JAK1:IL-13RA-1:IL-4R alpha:TYK2 {form 1} [plasma membrane] + STAT6_p {phosphorylated at 641} [cytosol]
Where:
  JAK1:IL-13RA-1:IL-4R alpha:TYK2:STAT6 {form 1} = complex of STAT6_p {phosphorylated at 641}, JAK1_p {phosphorylated}, IL-13RA-1:IL-4R alpha {form 1}, TYK2_p {phosphorylated}
  JAK1:IL-13RA-1:IL-4R alpha:TYK2 {form 1} = complex of TYK2_p {phosphorylated}, JAK1_p {phosphorylated}, IL-13RA-1:IL-4R alpha {form 1}
Evidence (PubMed): 12704343
Leads to: step 8

Step 8. Binding
STAT6_p {phosphorylated at 641} + STAT6_p {phosphorylated at 641} → STAT6 homodimer {form 2}
Location: cytosol
Where:
  STAT6 homodimer {form 2} = complex of STAT6_p {phosphorylated at 641}, STAT6_p {phosphorylated at 641}
Evidence (PubMed): 12704343, 16540365, 18502398
Leads to: step 9

Step 9. Translocation
STAT6 homodimer {form 2} [cytosol] → STAT6 homodimer {form 2} [nucleus]
Evidence (PubMed): 12704343, 16540365, 18502398
Leads to: step 10

Step 10. Binding
STAT6 homodimer {form 2} [nucleus] + promoter (IGS_0000029) (DNA) [chromatin] → STAT6 homodimer:promoter [nucleus]
Where:
  STAT6 homodimer:promoter = complex of STAT6 homodimer {form 2}, promoter (IGS_0000029) (DNA)
Evidence (PubMed): 12704343, 16540365, 18502398

Step 11. Binding
IRS-2 [cytosol] + IL-4R alpha_p {phosphorylated at 713, phosphorylated at 631, phosphorylated at 603, phosphorylated at 575, phosphorylated at 497} [integral component of plasma membrane] → JAK1:IL-13RA-1:IL-4R alpha:TYK2:IRS-2 [plasma membrane]
Where:
  IRS-2: any of IRS2
  JAK1:IL-13RA-1:IL-4R alpha:TYK2:IRS-2 = complex of IRS-2, IL-13RA-1:IL-4R alpha {form 1}, TYK2_p {phosphorylated}, JAK1_p {phosphorylated}
Evidence (PubMed): 12704343, 18502398

Step 12. Binding
IL-4R alpha_p {phosphorylated at 713, phosphorylated at 631, phosphorylated at 603, phosphorylated at 575, phosphorylated at 497} [integral component of plasma membrane] + IRS-1 [cytosol] → JAK1:IL-13RA-1:IL-4R alpha:TYK2:IRS-1 [plasma membrane]
Where:
  IRS-1: any of IRS1
  JAK1:IL-13RA-1:IL-4R alpha:TYK2:IRS-1 = complex of IRS-1, JAK1_p {phosphorylated}, IL-13RA-1:IL-4R alpha {form 3}, TYK2_p {phosphorylated}
  IL-13RA-1:IL-4R alpha {form 3} = complex of IL-4R alpha_p {phosphorylated at 631, phosphorylated at 603, phosphorylated at 575, phosphorylated at 497, phosphorylated at 713}, IL-13RA-1
Evidence (PubMed): 12704343, 18502398

Step 13. Binding
IL-13 + IL-13RA-2 (IL13RA2) → IL-13:sIL-13RA-2
Location: extracellular
Where:
  IL-13:sIL-13RA-2 = complex of IL-13, sIL-13RA-2 (IL13RA2)
Evidence (PubMed): 18502398

Genes (11): IGS_0000029, IL13, IL13RA1, IL13RA2, IL4, IL4R, IRS1, IRS2, JAK1, STAT6, TYK2